Roles of FA proteins in replication stress
The Fanconi Anemia Pathway in Cancer. Joshi Niraj, et al. Annu Rev Cancer Biol. 2019 Mar;3:457-478. PMC6417835, F4

Roles of FA proteins in replication stress. (a) The FANCI-FANCD2-Ub complex stabilizes the extracentromeric CFSs and mediates loading of the Bloom complex (BLM, RMI1, RMI2, and TOPOIII) on these under-replicated CFSs to ensure their protection, repair, and unperturbed mitosis. The endogenously produced R-loops (RNA-DNA hybrids) at some susceptible genetic loci are remodeled by the components of the FA pathway. (b) At low doses of replication stress, nonubiquitinated FANCD2 binds and inhibits the MCM2–7 helicase complex to restrain DNA synthesis. ATR stimulates binding of FANCD2 to MCM 2–7 to prevent p21-mediated cellular senescence by precluding the accumulation of ssDNA. FANCI also binds to MCM2–7 to fire dormant origins. The dormant origin firing by FANCI is inhibited by its phosphorylation by ATR kinase and the FANCD2-BLM complex. FANCM opposes fork movement, possibly by remodeling the stalled replication forks. (c) High doses of replication stress elicit the classical FA pathway. FANCA, FANCC, FANCJ, and FANCM, together with BOD1L, bind to nascent DNA strands to protect them from MRE11- or DNA2-mediated unwanted nucleolytic degradation. RAD51-ssDNA filaments on stalled replication forks are protected by BRCA1, BRCA2, and FANCD2-Ub by nucleases. Abbreviations: CFS, chromosomal fragile site; FA, Fanconi anemia; ssDNA, single-strand DNA; UFB, ultrafine bridge.

Candidate Homo sapiens genes, from OCR of the figure and alias matching: BRCA2, BRCA1, ATR, FANCM, RAD51, MRE11, DNA2, BLM, MCM3, MCM5, MCM4, MCM7, MCM6, MCM2, FANCL, UBE2T, RMI2
